Relations of Homo sapiens MARCHF2 in Comparative Toxicogenomics Database, through Pathway Commons
Gene-to-gene relations here were derived automatically, often by joining two papers through a shared chemical. They need not mean that one gene acts on the other.

MARCHF2 has its expression controlled by INS [PMID 28628672].
MARCHF2 is affected by (R)-pantothenic acid [PMID 19397697]; 2,3,7,8-tetrachlorodibenzodioxine [PMID 22298810]; 3-isobutyl-1-methyl-7H-xanthine [PMID 28628672]; Arsenic Trioxide [PMID 15761015]; CH-223191 [PMID 29704546]; N(alpha)-methyl-L-tryptophan [PMID 31054353]; Selenium [PMID 19244175]; all-trans-retinoic acid [PMID 33167477]; benzo[a]pyrene [PMID 20106945, 21632981, 27901495, 30157460]; benzo[a]pyrene diol epoxide I [PMID 20382639]; bisphenol F [PMID 28628672]; cadmium atom [PMID 35301059]; cisplatin [PMID 27392435]; cyclosporin A [PMID 20106945]; dexamethasone [PMID 28628672]; doxorubicin [PMID 29803840]; entinostat [PMID 27188386]; ethyl methanesulfonate [PMID 23649840]; indometacin [PMID 28628672]; methylmercury chloride [PMID 28001369]; paracetamol [PMID 22230336, 29067470]; perfluorononanoic acid [PMID 32588087]; sunitinib [PMID 31533062]; tert-butyl hydroperoxide [PMID 15336504, 29432895]; valproic acid [PMID 23179753, 25979313, 27188386, 28001369, 29154799].